# L-isoleucine,2-oxoglutarate:oxygen oxidoreductase (4-hydroxylating)
KEGG reaction R10723

Equation
L-Isoleucine + 2-Oxoglutarate + Oxygen <=> (4S)-4-Hydroxy-L-isoleucine + Succinate + CO2

Compounds
- Oxygen (C00007, O2)
- CO2 (C00011, CO2)
- 2-Oxoglutarate (C00026, C5H6O5)
- Succinate (C00042, C4H6O4)
- L-Isoleucine (C00407, C6H13NO2)
- (4S)-4-Hydroxy-L-isoleucine (C20802, C6H13NO3)

Substrate-product pairs
- L-Isoleucine / (4S)-4-Hydroxy-L-isoleucine (RC03258)

Enzymes
- L-isoleucine 4-hydroxylase (EC 1.14.11.45)

Cross-references
- RHEA: 41451
